Aldose 1-epimerase (gene GALM, UniProt Q5EA79, BMDBP00120)

Organism: Bos taurus
Type: enzyme
EC: 5.1.3.3
General function: Carbohydrate transport and metabolism
Specific function: Mutarotase converts alpha-aldose to the beta-anomer. It is active on D-glucose, L-arabinose, D-xylose, D-galactose, maltose and lactose (By similarity).

Reactions
Alpha-D-Glucose <=> Beta-D-Glucose

Pathways
Carbohydrate metabolism; Hexose metabolism

Associated metabolites
Beta-D-Glucose; Alpha-D-Glucose